IWR-1 compound
organism not stated, Comparative Toxicogenomics Database, MeSH C585534

IWR-1 compound results in decreased activity of protein:
- TNKS (PMID 24900770)
